Wyerone
KEGG compound C08465

[Properties]
  Formula: C15H14O4
  Exact mass: 258.0892
  Mol weight: 258.27

[Classification]
  Phytochemical compounds > Fatty acids related compounds > Fatty acids > Polyynes

[Cross-references]
  CAS: 20079-30-5
  PubChem: 10658
  ChEBI: 10045
  KNApSAcK: C00001299
  J-GLOBAL: J15.493H
